Type: chemical
Organism: Homo sapiens

Targets:
[this chemical] down-regulates ABL1 by chemical inhibition. Other
[this chemical] down-regulates the activity of ABL1 by chemical inhibition. PMID 22037378
[this chemical] down-regulates the activity of BCR-ABL (fusion protein) by chemical inhibition. PMID 23409026
[this chemical] down-regulates the activity of SRC by chemical inhibition. PMID 22037378
[this chemical] down-regulates SRC by chemical inhibition. Other

Regulator: bosutinib
Identifier: CHEBI:39112